Disulfidptosis regulation
Targeting novel regulated cell death: disulfidptosis in cancer immunotherapy with immune checkpoint inhibitors. Fei Du, et al. Biomark Res. 2025;13(NA). PMC11866848, F5

Mechanism of disulfidptosis regulation. (A) SLC7A11high cells exhibit a high cystine uptake rate, which is subsequently reduced to cysteine by NADPH. NADPH is primarily derived from glucose via PPP. (B) In the absence of glucose, NADPH levels decrease, leading to the abnormal accumulation of cystine and other disulfide bond-containing molecules in SLC7A11high cells. This accumulation promotes the formation of disulfide bonds within actin cytoskeletal proteins, ultimately resulting in the collapse of the actin network and initiating disulfidptosis. The Rac1-WRC-Arp2/3 pathway-mediated branched actin polymerization and lamellipodia formation may create a conducive environment for disulfide bond formation within actin proteins. PPP, pentose phosphate pathway; Rac1, Ras-related C3 botulinum toxin substrate 1; WRC, WAVE regulatory complex; GLUT, glucose transporter; NADPH, niacinamide adenine dinucleotide phosphate

Automatic matches of the figure's words to Homo sapiens gene names (unchecked): SLC7A11, DECR1, RAC1, RNASE1, ACTR3, APOBEC3A, ACTR2, ANGPTL2, AICDA, AASDHPPT, ACTA1, ACTA2, ACTB, ACTC1, ACTG1, ACTG2, PRTN3, NDUFAB1, CPAT1
